N,N-diallyl-5-methoxytryptamine
Rattus norvegicus, Comparative Toxicogenomics Database, MeSH C578955

N,N-diallyl-5-methoxytryptamine results in decreased activity of protein:
- Cyp1a2 (PMID 26599973)

Interactions in context:
- [N,N-diallyl-5-methoxytryptamine results in decreased activity of CYP1A2 protein] which results in decreased metabolism of Caffeine (PMID 26599973)
